ELMO1: pathway-derived functional interactions
Reactome functional interaction network. Organism: Homo sapiens.

- ELMO1 acts on [activation, catalysis, same complex, shared input] RAC1.
- ELMO1 acts on [activation] RAC2.
- ELMO1 is acted on by [activation] FGR, GNAI2, HCK, LYN.
- ELMO1 is acted on by [expression control] EP300.
- ELMO1 is functionally linked, without direction, to [same complex, same reaction, shared input] DOCK2.
- ELMO1 is functionally linked, without direction, to [same complex, shared input] BCAR1, CD247, CD3G, CRK, CRKL, DCC, DOCK1, FCGR1A, FCGR2A, FCGR3A, FYN, HSP90AA1, IGHG1, IGHG2, IGHG3, IGHG4, IGHV, IGHV1-2, IGHV1-46, IGHV1-69, IGHV2-5, IGHV2-70, IGHV3-11, IGHV3-13, IGHV3-23, IGHV3-30, IGHV3-33, IGHV3-48, IGHV3-53, IGHV3-7, IGHV3-9, IGHV4-34, IGHV4-39, IGHV4-59, IGHV7-81, IGKC, IGKV1-12, IGKV1-16, IGKV1-17, IGKV1-33, IGKV1-39, IGKV1-5, IGKV1D-12, IGKV1D-16, IGKV2-29, IGKV2-30, IGKV2D-28, IGKV2D-30, IGKV2D-40, IGKV3-11, IGKV3-15, IGKV3-20, IGKV3D-20, IGKV4-1, IGKV5-2, IGLC1, IGLC2, IGLC3, IGLC6, IGLC7, IGLV, IGLV1-40, IGLV1-44, IGLV1-47, IGLV1-51, IGLV2-11, IGLV2-14, IGLV2-23, IGLV2-8, IGLV3-1, IGLV3-19, IGLV3-21, IGLV3-25, IGLV3-27, IGLV6-57, IGLV7-43, KDR, NTN1, PTK2, PXN, RHOG, SHB, SRC, SYK, V1-11, V1-13, V1-16, V1-20, V1-3, V1-5, V1-7, V1-9, V2-11, V2-15, V2-17, V2-19, V2-8, V3-2, V3-3, V3-4, V4-1, V4-2, V4-6, V5-1, V5-4, V5-6, VEGFA, YES1.